Regulated entity: POU2F2
Type: protein
Organism: Homo sapiens
Identifier: P09086
Protein name: POU domain, class 2, transcription factor 2

Curated causal relations that act on it:
HMGB2 (High mobility group protein B2) up-regulates the activity of POU2F2 by binding.
  Evidence (PMID 7720710; Mus musculus; 2): HMG2 and Oct2 interact via their HMG domains and POU homeodomains, respectively. This interaction is not restricted to Oct2, as other members of the octamer transcription factor family like Oct1 and Oct6 also interact with HMG2. The interaction with HMG2 results in a marked increase in the sequence-specific DNA binding activity of the Oct proteins

POU2AF1 (POU domain class 2-associating factor 1) up-regulates POU2F2 by binding.
  Evidence (PMID 8654375; Homo sapiens, B-lymphocyte): We have shown previously that both octamer binding transcription factors, namely the ubiquitous oct-1 and the b cell-specific oct-2a protein, can be enhanced in transcriptional activity by their association with the b cell-specific coactivator protein bob1, also calledobf-1or oca-b.

YES1 (Tyrosine-protein kinase Yes) up-regulates the activity of POU2F2 by phosphorylation.
  Evidence (PMID 26979622; Homo sapiens): These data suggest that Yes1 is the TKI-sensitive kinase that can directly phosphorylate OCT2.